Text mining of the figure suggests these Homo sapiens genes: LAT, GDF7, CP

Caption: Wnt1 mRNA in the rhombic lip is graded with the highest expressors giving rise to hRPe beginning at ~E8. These cells emerge from the rhombic lip and occupy the entire hRPe by ~E9.5 (yellow); they intermix in the AP and DV dimensions and are highly proliferative. Beginning at ~E9.25-9.5, Gdf7 expression starts in the dorsal-most progenitor cells in the rhombic lip and these progenitors give rise to hRPe (dark blue) that is compartmentalized in both the AP and DV dimensions, settles laterally, and is nonmitotic immediately upon emerging from the rhombic lip. The medially-located (yellow) hRPe cells have a history of Wnt1 expression, whereas the laterally-located (dark blue) hRPe cells have a history of both Wnt1 and Gdf7 expression. Caudally (r2-r8)-derived lateral hRPe (light blue) expresses TTR and Kcne2 from ~E9.5 onward while rostrally (r1)-derived only after E12.5. Beginning at ~E12.5, laterally-located hRPe cells (light and dark blue) undergo cell shape changes to form the hCPe (not drawn to scale). Medially-located hRPe cells (yellow) do not appear to contribute to the hCPe. From ~E12.5 through E14, Gdf7+ progenitors within the rhombic lip likely generate hCPe cells directly, without seeming to transition through an hRPe intermediate. At ~E14, the production interval for hCPe ceases. Ligand-independent activation of the Notch1 signaling pathway in the Gdf7 lineage (the hRPe and hCPe lineage) results in overproliferation of hCPe. 4v/fourth ventricle; hCP/hindbrain choroid plexus; mes/mesenchymal cells.
Paper: Molecularly and temporally separable lineages comprise the hindbrain roof plate and contribute differentially to the choroid plexus. Nina L. Hunter, et al. Development. ;134(19):3449-3460. PMC2897145, Figure 7
Pathway figure: Molecularly and temporally separable lineages comprise the hindbrain roof plate and contribute differentially to the choroid plexus.
